Ribosomal protein S5p acylation

Functional roles, each with the reactions it catalyses.

Spermidine N1-acetyltransferase (EC 2.3.1.57)
  Acetyl-CoA + Spermidine <=> CoA + H+ + N1-Acetylspermidine (rxn09264)
  Acetyl-CoA + Spermidine <=> CoA + H+ + N8-Acetylspermidine (rxn09265)
SSU ribosomal protein S5p (S2e)
  (nothing) <=> Protein biosynthesis (rxn13782)

Class: Protein Metabolism > Protein processing and modification